The p53 response is triggered by many different stresses involving both DNA-damaging and non-DNA-damaging agents
Dial 9-1-1 for p53: Mechanisms of p53 Activation by Cellular Stress. Mats Ljungman. Neoplasia. 2000 May;2(3):208-225. PMC1507568, Figure 3

The p53 response is triggered by many different stresses involving both DNA-damaging and non-DNA-damaging agents. These include ribonucleotide synthesis inhibitors resulting in perturbations of nucleotide pools [], thymidine dinucleotides [], media depletion [], hypoxia [], antioxidants [], inhibition of ubiquitylation or the proteasome proteolysis pathway [], DNA strand breaks [], bulky DNA lesions [], DNA topoisomerase inhibitors [], blockage of RNA polymerase II [], heat shock [], cold shock [], viral infection [], pRb deregulation [] and oncogene expression [].

Automatic matches of the figure's words to Homo sapiens gene names (unchecked): CTNNB1, E2F1, MYC
